Relations of Homo sapiens MDFI in Comparative Toxicogenomics Database, through Pathway Commons
Pathway Commons computed the links between genes from records about chemicals. Many just mean that two genes share a chemical or a treatment in the cited papers.

MDFI has its expression controlled by TGFB1 [PMID 30165855].
MDFI has its state changed by ABCC1 [PMID 12018890, 23052202, 26598702]; AQP9 [PMID 15336539, 16968895, 19100828, 23563754, 25953102, 26598702]; CSF3 [PMID 22940758, 26598702]; SLC2A1 [PMID 17064664, 26598702].
MDFI is affected by 17beta-estradiol [PMID 30165855]; 2,2',4,4',5,5'-hexachlorobiphenyl [PMID 23146750]; 2,2',4,4'-Tetrabromodiphenyl ether [PMID 23146750]; 3,3',4,4',5-pentachlorobiphenyl [PMID 23146750]; 5-fluorouracil [PMID 15352031]; Aflatoxin B2 alpha [PMID 30157460]; Arsenic Trioxide [PMID 26598702]; Licochalcone B [PMID 33647349]; S-(1,2-dichlorovinyl)-L-cysteine [PMID 35811015]; acrylamide [PMID 28959563, 32763439]; aflatoxin B1 [PMID 22100608]; bazedoxifene [PMID 19914376]; benzo[a]pyrene [PMID 27901495, 30157460, 32234424]; benzo[e]pyrene [PMID 30157460]; bisphenol A [PMID 23146750, 25181051, 30816183, 32528016]; butanal [PMID 26079696]; cobalt dichloride [PMID 19320972]; dexamethasone [PMID 25047013]; doxorubicin [PMID 29803840]; hydroquinone O-beta-D-glucopyranoside [PMID 17103032]; kojic acid [PMID 16595896]; lead(0) [PMID 28903495]; lipopolysaccharide [PMID 35811015]; methapyrilene [PMID 30157460]; nickel atom [PMID 24768652, 25583101].
MDFI is affected by nickel sulfate [PMID 16780908]; paracetamol [PMID 26690555]; perfluorooctanoic acid [PMID 23146750]; sodium arsenite [PMID 34032870]; sunitinib [PMID 31533062]; valproic acid [PMID 25979313, 29154799].